MNXR160115: Short O-antigen polysaccharide consisting of 15 repeat units group O:8 to lipopolysaccharide ligase

Reaction: Extracellular lipopolysaccharide group O:8 with a short O antigen polysaccharide (MNXM1092201) + undecaprenyl diphosphate (MNXM1364680) = Periplasmic O antigen group O:8 polysaccharide with a short chain length (15 repeat units) (MNXM1092409) + Core oligosaccharide lipid A (MNXM47647)
Not balanced or not checked.
Compounds:
- Extracellular lipopolysaccharide group O:8 with a short O antigen polysaccharide (MNXM1092201; biggM:LPS8_ST)
- undecaprenyl diphosphate (MNXM1364680; chebi:53042), C55H92O7P2, charge 0, SMILES CC(C)=CCCC(C)=CCCC(C)=CCCC(C)=CCCC(C)=CCCC(C)=CCCC(C)=CCCC(C)=CCCC(C)=CCCC(C)=CCCC(C)=CCOP(=O)(O)OP(=O)(O)O
- Periplasmic O antigen group O:8 polysaccharide with a short chain length (15 repeat units) (MNXM1092409; biggM:OA8_ST)
- Core oligosaccharide lipid A (MNXM47647; biggM:colipa), C176H307N2O100P4, charge -7, SMILES CCCCCCCCCCCCCC(=O)OC(CCCCCCCCCCC)CC(=O)OC1C(NC(=O)CC(CCCCCCCCCCC)OC(=O)CCCCCCCCCCC)C(OCC2OC(OP(=O)([O-])O)C(NC(=O)CC(O)CCCCCCCCCCC)C(OC(=O)CC(O)CCCCCCCCCCC)C2O)OC(COC2(C(=O)[O-])CC(OC3(C(=O)[O-])CC(OC4(C(=O)[O-])CC(O)C(O)C(C(O)CO)O4)C(OC4OC(C)C(O)C(O)C4O)C(C(O)CO)O3)C(OC3OC(C(O)CO)C(OP(=O)([O-])O)C(OC4OC(C(O)COC5OC(C(O)CO)C(O)C(O)C5O)C(OP(=O)([O-])O)C(OC5OC(COC6OC(CO)C(O)C(O)C6O)C(O)C(OC6OC(CO)C(O)C(O)C6OC6OC(COC7OC(C(O)CO)C(O)C(O)C7O)C(O)C(O)C6O)C5O)C4O)C3O)C(C(O)CO)O2)C1OP(=O)([O-])O

The same reaction in each source database:
- BiGG OA8LST (Short O-antigen polysaccharide consisting of 15 repeat units group O:8 to lipopolysaccharide ligase): H+ + Undecaprenyl diphosphate + Extracellular lipopolysaccharide group O:8 with a short O antigen polysaccharide = Core oligosaccharide lipid A + Periplasmic O antigen group O:8 polysaccharide with a short chain length (15 repeat units)
